Olanzapine H1-Antihistamine Blood Vessel Constriction Action Pathway (SMP0175016, PW176703)

Organism: Homo sapiens
Category: Metabolite Pathway / Drug Action

Proteins:
Protein kinase C alpha type (PRKCA, P17252); Histamine H1 receptor (HRH1, P35367); Nitric oxide synthase, endothelial (NOS3, P29474); Voltage-dependent P/Q-type calcium channel subunit alpha-1A (CACNA1A, O00555); Voltage-dependent L-type calcium channel subunit beta-1 (CACNB1, Q02641); Voltage-dependent calcium channel subunit alpha-2/delta-2 (CACNA2D2, Q9NY47); Inositol 1,4,5-trisphosphate receptor type 1 (ITPR1, Q14643); Myosin light chain 3 (MYL3, P08590); Calmodulin-1 (CALM1, P0DP23); Myosin light chain kinase, smooth muscle (MYLK, Q15746); Phospholipase; Calmodulin

Genes in the diagram:
GNAQ, PLCB1, PPP1CB

Compounds and other labels in the diagram:
Activation; Calcium; Citrulline; diacylglycerol; FAD; Flavin Mononucleotide; Histamine; Hydrogen Ion; Inhibition; Inositol 1,4,5-trisphosphate; L-Arginine; Magnesium; Manganese; NADP; NADPH; Nitric oxide; Olanzapine; Oxygen; Phosphatidylinositol 4,5-bisphosphate; Protein; Tetrahydrobiopterin; Water

Description:
Olanzapine is an antipsychotic drug used in the management of schizophrenia, bipolar 1 disorder, and agitation associated with these disorders. H1-antihistamines interfere with the agonist action of histamine at the H1 receptor and are administered to attenuate inflammatory process in order to treat conditions such as allergic rhinitis, allergic conjunctivitis, and urticaria. H1-antihistamines act on H1 receptors in T-cells to inhibit the immune response, in blood vessels to constrict dilated blood vessels, and in smooth muscles of lungs and intestines to relax those muscles. Allergies causes blood vessel dilation which causes swelling (edema) and fluid leakage.Olanzapine inhibits the H1 histamine receptor on blood vessel endothelial cells. This normally activates the Gq signalling cascade which activates phospholipase C which catalyzes the production of Inositol 1,4,5-trisphosphate (IP3) and Diacylglycerol (DAG). Because of the inhibition, IP3 doesn't activate the release of calcium from the sarcoplasmic reticulum, and DAG doesn't activate the release of calcium into the cytosol of the endothelial cell. This causes a low concentration of calcium in the cytosol, and it, therefore, cannot bind to calmodulin. Calcium bound calmodulin is required for the activation of the calmodulin-binding domain of nitric oxide synthase. The inhibition of nitric oxide synthesis prevents the activation of myosin light chain phosphatase. This causes an accumulation of myosin light chain-phosphate which causes the muscle to contract and the blood vessel to constrict, decreasing the swelling and fluid leakage from the blood vessels caused by allergens.

References:
PMID 22035879, PMID 7913608, PMID 2174351, PMID 11752352, PMID 2890562, PMID 6701456, PMID 6387510, PMID 4074605, PMID 6449094, PMID 29126136, PMID 6385987, PMID 7925473, PMID 12508121, PMID 3417683, PMID 3357795, PMID 2789520